Curated chemical-gene interactions, Comparative Toxicogenomics Database
Organism: Homo sapiens

The compound results in increased expression of mRNA:
- ATRNL1, BGLAP, BMP7, COL1A1 (PMID 21625915)

The compound results in increased expression of protein modified form:
- CASP3 (PMID 23462526)

The compound results in decreased expression of protein:
- CCND1 (PMID 23462526)

Compound: Boron (MeSH D001895)
